Curated chemical-gene interactions, Comparative Toxicogenomics Database
Organism: organism not stated

The compound results in decreased activity of protein:
- AKR1C3 (PMID 19007764)
- HDC (PMID 6442285)
- KCNN4 (PMID 23516517)
- PTGS2 (PMID 14510637)
- TRPM2 (PMID 22036725)

Interactions in context:
- the compound binds to and results in decreased activity of CFTR protein (PMID 8397274)
- the compound inhibits the reaction [Acetylcholine results in increased activity of [CHRNA3 protein binds to CHRNB2 protein]] (PMID 7891159)
- the compound promotes the reaction [Acetylcholine results in increased activity of [CHRNA3 protein binds to CHRNB4 protein]] (PMID 7891159)
- the compound promotes the reaction [Magnesium inhibits the reaction [Acetylcholine results in increased activity of [CHRNA3 protein binds to CHRNB4 protein]]] (PMID 7891159)
- genapol X 080 analog promotes the reaction [the compound results in decreased activity of PTGS2 protein] (PMID 14510637)

Compound: Flufenamic Acid (MeSH D005439)
